Pathway figure: Innate and adaptive immune responses to recombinant Listeria
Paper: Listeria monocytogenes as a Vector for Cancer Immunotherapy: Current Understanding and Progress. John C. Flickinger, et al. Vaccines (Basel). 2018 Sep;6(3):48. PMC6160973, Figure 1

Caption: Innate and adaptive immune responses to recombinant Listeria. Listeria monocytogenes (Lm) is internalized by antigen-presenting cells into phagosomes. During entry, Lm is sensed by toll-like receptors leading to the activation of NFκ-B and synthesis of pro-inflammatory genes. Phagosomes may then fuse with lysosomes to form phagolysosomes where Lm can be killed, leading to loading of its antigens onto MHC class II for activation of CD4+ helper T cells. Alternatively, Lm can express the pore-forming toxin listeriolysin O (LLO) to perforate phagosomes and gain entry into the cytosol. Once in the cytosol, recombinant Lm secretes tumor-associated antigens (TAA) as fusion proteins with Lm antigens into the cytosol where they can be degraded by proteasomes and loaded onto MHC class I for activation of TAA-specific CD8+ cytotoxic T lymphocytes. Additionally, cytosolic Lm triggers further induction of pro-inflammatory pathways through secretion of the cyclic dinucleotide cyclic-di-AMP and detection of Lm DNA. Secreted cyclic-di-AMP directly stimulates the STING pathway and negatively regulates the NF-κB inhibitor RECON (not shown) [], while the presence of genomic Lm DNA can lead to the activation of STING and inflammasome pathways, both of which contribute to the transcription of pro-inflammatory genes and cytokines.
